ZDB-PUB-160504-9
Organism: Danio rerio
Type: Gene Ontology causal activity model
Gene products: igsf10

Activities:
1. activity of igsf10 [PMID 27137492]
   is causally upstream of or within gonadotrophin-releasing hormone neuronal migration to the hypothalamus [PMID 27137492]
Other statements:
- gonadotrophin-releasing hormone neuronal migration to the hypothalamus
- igsf10
- molecular_function